Reaction: (1,3)-beta-xylotetraose (MNXM1107120) [side 1] + H(+) (MNXM1) [side 1] + ADP (MNXM40333) [side 1] + phosphate (MNXM9) [side 1] = (1,3)-beta-xylotetraose (MNXM1107120) [side 2] + ATP (MNXM3) [side 1] + H2O (WATER) [side 1]
Mass and charge balanced. Transport between compartments.

The same reaction in each source database:
- ModelSEED: H2O [inside] + ATP [inside] + (1,3)-beta-xylotetraose [outside] = ADP [inside] + Phosphate [inside] + H+ [inside] + (1,3)-beta-xylotetraose [inside]

Names: ATP phosphohydrolase (disaccharide-importing); 3.6.3.18-RXN.ce.metaexp.CPD-13292_CPD-13292; oligosaccharide-transporting ATPase
EC numbers: 3.6.3.18 (Transferred entry: 7.5.2.2)
Source identifiers: ModelSEED rxn18516
MetaNetX MNXR174835
